An enzyme

[Reaction]
- UDP-N-acetyl-alpha-D-glucosamine + [(1->4)-N-acetyl-beta-D-glucosaminyl]n = UDP + [(1->4)-N-acetyl-beta-D-glucosaminyl]n+1

[Reactions in KEGG]
- beta-1,4-Poly-N-acetyl-D-glucosamine(n) + UDP-N-acetyl-D-glucosamine <=> beta-1,4-Poly-N-acetyl-D-glucosamine(n+1) + UDP (R06028)
- UDP-N-acetyl-alpha-D-glucosamine + Chitin <=> UDP + Chitin (R02335)

[Substrates]
- UDP-N-acetyl-alpha-D-glucosamine; [(1->4)-N-acetyl-beta-D-glucosaminyl]n

[Products]
- UDP; [(1->4)-N-acetyl-beta-D-glucosaminyl]n+1

[Pathways]
- Amino sugar and nucleotide sugar metabolism (map00520)
- Metabolic pathways (map01100)

The enzyme described above: chitin synthase
EC 2.4.1.16
Class: Transferases > Glycosyltransferases > Hexosyltransferases
Systematic name: UDP-N-acetyl-alpha-D-glucosamine:chitin 4-beta-N-acetylglucosaminyltransferase (configuration-inverting)
Also called: chitin-UDP N-acetylglucosaminyltransferase; chitin-uridine diphosphate acetylglucosaminyltransferase; chitin synthetase; trans-N-acetylglucosaminosylase; UDP-N-acetyl-D-glucosamine:chitin 4-beta-N-acetylglucosaminyl-transferase; UDP-N-acetyl-alpha-D-glucosamine:chitin 4-beta-N-acetylglucosaminyltransferase

[Comment]
- Converts UDP-N-acetyl-alpha-D-glucosamine into chitin and UDP.

[Orthologs]
- chitin synthase (CHS1, K00698): budding yeast CHS3, CHS2, CHS1

[History]
- EC 2.4.1.16 created 1961

[References]
- GLASER L and BROWN DH. The synthesis of chitin in cell-free extracts of Neurospora crassa. J Biol Chem 228:729-42 (1957) PMID:13475355
- Sburlati A and Cabib E. Chitin synthetase 2, a presumptive participant in septum formation in Saccharomyces cerevisiae. J Biol Chem 261:15147-52 (1986) PMID:2945823
